# Cordycepin
KEGG compound C08431
Also called: 3'-Deoxyadenosine

## Properties
  Formula: C10H13N5O3
  Exact mass: 251.1018
  Mol weight: 251.24

## Cross-references
  CAS: 73-03-0
  PubChem: 10626
  ChEBI: 29014
  KNApSAcK: C00001495
  PDB-CCD: 3AD[PDBj]
  NIKKAJI: J5.255H
